MNXR179325: DIHYDRODIPICSYN-RXN

Reaction: pyruvate (MNXM23) + L-aspartate 4-semialdehyde (MNXM361) = (S)-2,3-dihydrodipicolinate (MNXM807)
Not balanced or not checked.
Compounds:
- pyruvate (MNXM23; chebi:15361), C3H3O3, charge -1, SMILES CC(=O)C(=O)[O-]
- L-aspartate 4-semialdehyde (MNXM361; chebi:537519), C4H7NO3, charge 0, SMILES [NH3+][C@@H](CC=O)C(=O)[O-]
- (S)-2,3-dihydrodipicolinate (MNXM807; chebi:30620), C7H5NO4, charge -2, SMILES O=C([O-])C1=N[C@H](C(=O)[O-])CC=C1

The same reaction in each source database:
- ModelSEED rxn30653 (DIHYDRODIPICSYN-RXN; reac_286): Pyruvate + L-Aspartate4-semialdehyde = Dihydrodipicolinate
